MNXR141745: reaction in the MetaNetX namespace

Reaction: 2 Ferricytochrome c + NADPH = NADP(+) + 2 Ferricytochrome c
Not balanced or not checked.
Compounds:
- Ferricytochrome c (MNXM1108007; sabiorkM:1937), C42H52FeN8O6S2, charge 1, SMILES CN=C(O)C(N)CSC(C)C1=C(C)/C2=C/C3=C(C(C)SCC(N)C(=O)[N-]C)C(C)=C(/C=C4NC(=C\C5=N/C(=C\C1=N2)C(C)=C5CCC(=O)O)/C(CCC(=O)[O-])=C\4C)N3.[Fe+3]
- NADPH (MNXM738702; chebi:57783), C21H26N7O17P3, charge -4, SMILES NC(=O)C1=CN([C@@H]2O[C@H](COP(=O)([O-])OP(=O)([O-])OC[C@H]3O[C@@H](N4C=NC5=C4N=CN=C5N)[C@H](OP(=O)([O-])[O-])[C@@H]3O)[C@@H](O)[C@H]2O)C=CC1
- NADP(+) (MNXM5; chebi:58349), C21H25N7O17P3, charge -3, SMILES NC(=O)C1=CC=C[N+]([C@@H]2O[C@H](COP(=O)([O-])OP(=O)([O-])OC[C@H]3O[C@@H](N4C=NC5=C4N=CN=C5N)[C@H](OP(=O)([O-])[O-])[C@@H]3O)[C@@H](O)[C@H]2O)=C1
- Ferricytochrome c (MNXM731954; biggM:ficytC), C42H52FeN8O6S2, charge 1, SMILES CNC(=O)C(N)CSC(C)C1=C2/C=C3\N=C(/C=C4[N-]C(=C\C5=N/C(=C\C(=C1C)[N-]2)C(C)=C5CCC(=O)O)\C(CCC(=O)O)=C\4C)C(C(C)SCC(N)C(=O)NC)=C3C.[Fe+3]
EC numbers: 1.16.1.8 ([methionine synthase] reductase); 1.6.2.4 (NADPH--hemoprotein reductase)

The same reaction in each source database:
- SABIO-RK 7252: H+ + NADPH + 2 Ferricytochrome c = NADP+ + 2 Ferrocytochrome c
